Curated chemical-gene interactions, Comparative Toxicogenomics Database (part 7 of 12)
Organism: Rattus norvegicus

- the compound inhibits the reaction [Dexamethasone results in decreased expression of MTUS1 mRNA] (PMID 20032058)
- [estradiol 3-benzoate co-treated with [the compound co-treated with Estradiol]] results in decreased expression of MUM1L1 mRNA (PMID 32741896)
- [estradiol 3-benzoate co-treated with [the compound co-treated with Estradiol]] results in increased expression of MX1 mRNA (PMID 32741896)
- [bisphenol A co-treated with the compound] results in increased expression of MX2 mRNA (PMID 26496021)
- [estradiol 3-benzoate co-treated with [the compound co-treated with Estradiol]] results in increased expression of MYCN mRNA (PMID 32741896)
- the compound inhibits the reaction [Dexamethasone results in increased expression of MYH14 mRNA] (PMID 20032058)
- N-(2-(4-bromocinnamylamino)ethyl)-5-isoquinolinesulfonamide inhibits the reaction [the compound results in increased expression of MYH4 mRNA] (PMID 21374593)
- N-(2-(4-bromocinnamylamino)ethyl)-5-isoquinolinesulfonamide inhibits the reaction [the compound results in increased expression of MYH4 protein] (PMID 21374593)
- Pertussis Toxin inhibits the reaction [the compound results in increased expression of MYH4 mRNA] (PMID 21374593)
- Pertussis Toxin inhibits the reaction [the compound results in increased expression of MYH4 protein] (PMID 21374593)
- [estradiol 3-benzoate co-treated with [the compound co-treated with Estradiol]] results in decreased expression of MYLK3 mRNA (PMID 32741896)
- [estradiol 3-benzoate co-treated with [the compound co-treated with Estradiol]] results in increased expression of MYO1F mRNA (PMID 32741896)
- [estradiol 3-benzoate co-treated with [the compound co-treated with Estradiol]] results in increased expression of MYO7A mRNA (PMID 32741896)
- [bisphenol A co-treated with the compound] results in decreased expression of MYOC mRNA (PMID 26496021)
- [bisphenol A co-treated with the compound] results in decreased expression of MYOCD mRNA (PMID 26496021)
- N-(2-(4-bromocinnamylamino)ethyl)-5-isoquinolinesulfonamide inhibits the reaction [the compound results in increased expression of MYOG mRNA] (PMID 21374593)
- N-(2-(4-bromocinnamylamino)ethyl)-5-isoquinolinesulfonamide inhibits the reaction [the compound results in increased expression of MYOG protein] (PMID 21374593)
- Pertussis Toxin inhibits the reaction [the compound results in increased expression of MYOG mRNA] (PMID 21374593)
- Pertussis Toxin inhibits the reaction [the compound results in increased expression of MYOG protein] (PMID 21374593)
- [bisphenol A co-treated with the compound] results in decreased expression of MYOM3 mRNA (PMID 26496021)
- [estradiol 3-benzoate co-treated with [the compound co-treated with Estradiol]] results in increased expression of MZB1 mRNA (PMID 32741896)
- [estradiol 3-benzoate co-treated with [the compound co-treated with Estradiol]] results in increased expression of N4BP2L2 mRNA (PMID 32741896)
- [estradiol 3-benzoate co-treated with [the compound co-treated with Estradiol]] results in increased expression of NAAA mRNA (PMID 32741896)
- [bisphenol A co-treated with the compound] results in decreased expression of NAALADL2 mRNA (PMID 26496021)
- [the compound co-treated with Estradiol] results in increased expression of NALF2 mRNA (PMID 32741896)
- [estradiol 3-benzoate co-treated with [the compound co-treated with Estradiol]] results in increased expression of NAPEPLD mRNA (PMID 32741896)
- [estradiol 3-benzoate co-treated with [the compound co-treated with Estradiol]] results in increased expression of NAPSA mRNA (PMID 32741896)
- [estradiol 3-benzoate co-treated with [the compound co-treated with Estradiol]] results in increased expression of NAV3 mRNA (PMID 32741896)
- the compound inhibits the reaction [Dexamethasone results in decreased expression of NBL1 mRNA] (PMID 20032058)
- [estradiol 3-benzoate co-treated with [the compound co-treated with Estradiol]] results in decreased expression of NCAM1 mRNA (PMID 32741896)
- [bisphenol A co-treated with the compound] results in increased expression of NCAN mRNA (PMID 26496021)
- [estradiol 3-benzoate co-treated with [the compound co-treated with Estradiol]] results in increased expression of NCF1 mRNA (PMID 32741896)
- [estradiol 3-benzoate co-treated with [the compound co-treated with Estradiol]] results in increased expression of NCF4 mRNA (PMID 32741896)
- [estradiol 3-benzoate co-treated with [the compound co-treated with Estradiol]] results in increased expression of NCKAP1L mRNA (PMID 32741896)
- [estradiol 3-benzoate co-treated with [the compound co-treated with Estradiol]] results in increased expression of NDC80 mRNA (PMID 32741896)
- [estradiol 3-benzoate co-treated with [the compound co-treated with Estradiol]] results in decreased expression of NDFIP2 mRNA (PMID 32741896)
- [bisphenol A co-treated with the compound] results in increased expression of NDUFA1 mRNA (PMID 26496021)
- [bisphenol A co-treated with the compound] results in increased expression of NDUFA3 mRNA (PMID 26496021)
- [bisphenol A co-treated with the compound] results in increased expression of NDUFS6 mRNA (PMID 26496021)
- [bisphenol A co-treated with the compound] results in increased expression of NEK3 mRNA (PMID 26496021)
- [estradiol 3-benzoate co-treated with [the compound co-treated with Estradiol]] results in increased expression of NEK6 mRNA (PMID 32741896)
- [bisphenol A co-treated with the compound] results in increased expression of NEK7 mRNA (PMID 26496021)
- [estradiol 3-benzoate co-treated with [the compound co-treated with Estradiol]] results in increased expression of NELL2 mRNA (PMID 32741896)
- the compound inhibits the reaction [Dexamethasone results in decreased expression of NELL2 mRNA] (PMID 20032058)
- the compound inhibits the reaction [Dexamethasone results in decreased expression of NEU2 mRNA] (PMID 20032058)
- [estradiol 3-benzoate co-treated with [the compound co-treated with Estradiol]] results in increased expression of NEURL3 mRNA (PMID 32741896)
- [estradiol 3-benzoate co-treated with [the compound co-treated with Estradiol]] results in increased expression of NFAM1 mRNA (PMID 32741896)
- [estradiol 3-benzoate co-treated with [the compound co-treated with Estradiol]] results in increased expression of NFE2 mRNA (PMID 32741896)
- the compound inhibits the reaction [Dexamethasone results in increased expression of NFE2L1 mRNA] (PMID 20032058)
- [Estradiol co-treated with the compound] results in increased expression of NFKBIA mRNA (PMID 11375906)
- the compound inhibits the reaction [Dexamethasone results in increased expression of NFKBIA mRNA] (PMID 20032058)
- [estradiol 3-benzoate co-treated with [the compound co-treated with Estradiol]] results in increased expression of NFKBID mRNA (PMID 32741896)
- the compound inhibits the reaction [Dexamethasone results in decreased expression of NID2 mRNA] (PMID 20032058)
- [bisphenol A co-treated with the compound] results in increased expression of NIT1 mRNA (PMID 26496021)
- [estradiol 3-benzoate co-treated with [the compound co-treated with Estradiol]] results in decreased expression of NKD1 mRNA (PMID 32741896)
- [estradiol 3-benzoate co-treated with [the compound co-treated with Estradiol]] results in increased expression of NKG7 mRNA (PMID 32741896)
- [estradiol 3-benzoate co-treated with [the compound co-treated with Estradiol]] results in decreased expression of NKX1-2 mRNA (PMID 32741896)
- [estradiol 3-benzoate co-treated with [the compound co-treated with Estradiol]] results in increased expression of NLRC3 mRNA (PMID 32741896)
- [estradiol 3-benzoate co-treated with [the compound co-treated with Estradiol]] results in increased expression of NLRC5 mRNA (PMID 32741896)
- [estradiol 3-benzoate co-treated with [the compound co-treated with Estradiol]] results in increased expression of NLRP12 mRNA (PMID 32741896)
- [estradiol 3-benzoate co-treated with [the compound co-treated with Estradiol]] results in increased expression of NLRP1A mRNA (PMID 32741896)
- [estradiol 3-benzoate co-treated with [the compound co-treated with Estradiol]] results in increased expression of NLRP3 mRNA (PMID 32741896)
- [bisphenol A co-treated with the compound] results in decreased expression of NLRP5 mRNA (PMID 26496021)
- [bisphenol A co-treated with the compound] results in increased expression of NME3 mRNA (PMID 26496021)
- [bisphenol A co-treated with the compound] results in increased expression of NOL10 mRNA (PMID 26496021)
- [estradiol 3-benzoate co-treated with [the compound co-treated with Estradiol]] results in decreased expression of NOL10 mRNA (PMID 32741896)
- the compound inhibits the reaction [Dexamethasone results in increased expression of NOL3 mRNA] (PMID 20032058)
- dapoxetine inhibits the reaction [the compound results in increased expression of NOS2 protein] (PMID 27687055)
- Finasteride inhibits the reaction [the compound results in increased expression of NOS2 protein] (PMID 27687055, 27866977)
- [pimagedine inhibits the reaction [testosterone enanthate results in increased expression of NOS2 mRNA]] which results in increased secretion of the compound (PMID 20463352)
- Qing Ye Dan inhibits the reaction [the compound results in increased expression of NOS2 protein] (PMID 27866977)
- Resveratrol inhibits the reaction [the compound results in increased expression of NOS2 protein] (PMID 25714330)
- [estradiol 3-benzoate co-treated with [the compound co-treated with Estradiol]] results in increased expression of NOX4 mRNA (PMID 32741896)
- [estradiol 3-benzoate co-treated with [the compound co-treated with Estradiol]] results in increased expression of NOXO1 mRNA (PMID 32741896)
- [estradiol 3-benzoate co-treated with [the compound co-treated with Estradiol]] results in increased expression of NP4 mRNA (PMID 32741896)
- [bisphenol A co-treated with the compound] results in increased expression of NPAS2 mRNA (PMID 26496021)
- [estradiol 3-benzoate co-treated with [the compound co-treated with Estradiol]] results in increased expression of NPR1 mRNA (PMID 32741896)
- the compound inhibits the reaction [Dexamethasone results in decreased expression of NPR1 mRNA] (PMID 20032058)
- [estradiol 3-benzoate co-treated with [the compound co-treated with Estradiol]] results in increased expression of NPY4R mRNA (PMID 32741896)
- [the compound co-treated with Estradiol] results in increased expression of NQO1 mRNA (PMID 32741896)
- the compound inhibits the reaction [Dexamethasone results in increased expression of NR1H3 mRNA] (PMID 20032058)
- the compound binds to and results in increased activity of NR1I2 protein (PMID 14613717)
- [estradiol 3-benzoate co-treated with [the compound co-treated with Estradiol]] results in decreased expression of NR2E3 mRNA (PMID 32741896)
- the compound inhibits the reaction [Dexamethasone results in decreased expression of NR2F1 mRNA] (PMID 20032058)
- [Dexamethasone results in increased expression of NR2F2 protein] which results in decreased abundance of the compound (PMID 22615892)
- [[Dibutyl Phthalate co-treated with Dexamethasone] results in increased expression of NR2F2 protein] which results in decreased abundance of the compound (PMID 22615892)
- [Dibutyl Phthalate results in increased expression of NR2F2 protein] which results in decreased abundance of the compound (PMID 22615892)
- [Diethylstilbestrol results in increased expression of NR2F2 protein] which results in decreased abundance of the compound (PMID 22615892)
- [Glucocorticoids binds to NR3C1 protein] which results in decreased chemical synthesis of the compound (PMID 16061069)
- the compound inhibits the reaction [the compound deficiency results in increased expression of NR5A1 mRNA] (PMID 8940405)
- [estradiol 3-benzoate co-treated with [the compound co-treated with Estradiol]] results in increased expression of NR5A2 mRNA (PMID 32741896)
- [bisphenol A co-treated with the compound] results in increased expression of NRCAM mRNA (PMID 26496021)
- [estradiol 3-benzoate co-treated with [the compound co-treated with Estradiol]] results in increased expression of NRGN mRNA (PMID 32741896)
- [estradiol 3-benzoate co-treated with [the compound co-treated with Estradiol]] results in increased expression of NRP1 mRNA (PMID 32741896)
- the compound inhibits the reaction [Dexamethasone results in increased expression of NRXN2 mRNA] (PMID 20032058)
- [bisphenol A co-treated with the compound] results in increased expression of NTAN1 mRNA (PMID 26496021)
- [the compound co-treated with Estradiol] results in increased expression of NUBPL mRNA (PMID 32741896)
- [bisphenol A co-treated with the compound] results in decreased expression of NUP107 mRNA (PMID 26496021)
- [bisphenol A co-treated with the compound] results in decreased expression of NUPR1 mRNA (PMID 26496021)
- [the compound co-treated with Estradiol] results in increased expression of NXPE3 mRNA (PMID 32741896)
- [estradiol 3-benzoate co-treated with [the compound co-treated with Estradiol]] results in decreased expression of NXPH3 mRNA (PMID 32741896)
- [bisphenol A co-treated with the compound] results in increased expression of OAS1A mRNA (PMID 26496021)
- [estradiol 3-benzoate co-treated with [the compound co-treated with Estradiol]] results in increased expression of OAS1A mRNA (PMID 32741896)
- [bisphenol A co-treated with the compound] results in increased expression of OAS1B mRNA (PMID 26496021)
- [estradiol 3-benzoate co-treated with [the compound co-treated with Estradiol]] results in increased expression of OAS1B mRNA (PMID 32741896)
- [bisphenol A co-treated with the compound] results in increased expression of OAS1I mRNA (PMID 26496021)
- [estradiol 3-benzoate co-treated with [the compound co-treated with Estradiol]] results in increased expression of OAS1I mRNA (PMID 32741896)
- [estradiol 3-benzoate co-treated with [the compound co-treated with Estradiol]] results in increased expression of OAS1K mRNA (PMID 32741896)
- [estradiol 3-benzoate co-treated with [the compound co-treated with Estradiol]] results in increased expression of OAS2 mRNA (PMID 32741896)
- [estradiol 3-benzoate co-treated with [the compound co-treated with Estradiol]] results in increased expression of OASL mRNA (PMID 32741896)
- [estradiol 3-benzoate co-treated with [the compound co-treated with Estradiol]] results in increased expression of OASL2 mRNA (PMID 32741896)
- [bisphenol A co-treated with the compound] results in increased expression of OAZ1 mRNA (PMID 26496021)
- [estradiol 3-benzoate co-treated with [the compound co-treated with Estradiol]] results in decreased expression of OBP1F mRNA (PMID 32741896)
- [estradiol 3-benzoate co-treated with [the compound co-treated with Estradiol]] results in increased expression of OBP2A mRNA (PMID 32741896)
- [estradiol 3-benzoate co-treated with [the compound co-treated with Estradiol]] results in increased expression of OBSCN mRNA (PMID 32741896)
- [bisphenol A co-treated with the compound] results in increased expression of ODF4 mRNA (PMID 26496021)
- [estradiol 3-benzoate co-treated with [the compound co-treated with Estradiol]] results in increased expression of OLR1 mRNA (PMID 32741896)
- [bisphenol A co-treated with the compound] results in increased expression of OLR1537 mRNA (PMID 26496021)
- [bisphenol A co-treated with the compound] results in decreased expression of OPCML mRNA (PMID 26496021)
- [estradiol 3-benzoate co-treated with [the compound co-treated with Estradiol]] results in increased expression of OR10AA1 mRNA (PMID 32741896)
- [bisphenol A co-treated with the compound] results in increased expression of OR10G1B mRNA (PMID 26496021)
- [bisphenol A co-treated with the compound] results in increased expression of OR10N1 mRNA (PMID 26496021)
- [estradiol 3-benzoate co-treated with [the compound co-treated with Estradiol]] results in increased expression of OR2B11 mRNA (PMID 32741896)
- [bisphenol A co-treated with the compound] results in decreased expression of OR2Z2 mRNA (PMID 26496021)
- [bisphenol A co-treated with the compound] results in decreased expression of OR4Q3 mRNA (PMID 26496021)
- [bisphenol A co-treated with the compound] results in increased expression of OR51AB3 mRNA (PMID 26496021)
- [bisphenol A co-treated with the compound] results in increased expression of OR51E1 mRNA (PMID 26496021)
- [bisphenol A co-treated with the compound] results in increased expression of OR51F1F mRNA (PMID 26496021)
- [bisphenol A co-treated with the compound] results in decreased expression of OR51K2 mRNA (PMID 26496021)
- [bisphenol A co-treated with the compound] results in increased expression of OR5B100 mRNA (PMID 26496021)
- [bisphenol A co-treated with the compound] results in increased expression of OR5B95 mRNA (PMID 26496021)
- [bisphenol A co-treated with the compound] results in increased expression of OR5G25 mRNA (PMID 26496021)
- [bisphenol A co-treated with the compound] results in increased expression of OR5P4 mRNA (PMID 26496021)
- [bisphenol A co-treated with the compound] results in decreased expression of OR8K16B mRNA (PMID 26496021)
- [bisphenol A co-treated with the compound] results in increased expression of OR9S14B mRNA (PMID 26496021)
- [bisphenol A co-treated with the compound] results in increased expression of OR9S23B mRNA (PMID 26496021)
- [estradiol 3-benzoate co-treated with [the compound co-treated with Estradiol]] results in increased expression of OSM mRNA (PMID 32741896)
- [bisphenol A co-treated with the compound] results in decreased expression of OSR2 mRNA (PMID 26496021)
- [bisphenol A co-treated with the compound] results in increased expression of OTUB2 mRNA (PMID 26496021)
- [estradiol 3-benzoate co-treated with [the compound co-treated with Estradiol]] results in decreased expression of OVOL1 mRNA (PMID 32741896)
- [estradiol 3-benzoate co-treated with [the compound co-treated with Estradiol]] results in decreased expression of P2RX3 mRNA (PMID 32741896)
- [bisphenol A co-treated with the compound] results in increased expression of P2RX6 mRNA (PMID 26496021)
- [bisphenol A co-treated with the compound] results in decreased expression of P2RY1 mRNA (PMID 26496021)
- [estradiol 3-benzoate co-treated with [the compound co-treated with Estradiol]] results in increased expression of P2RY12 mRNA (PMID 32741896)
- [estradiol 3-benzoate co-treated with [the compound co-treated with Estradiol]] results in increased expression of P2RY13 mRNA (PMID 32741896)
- [bisphenol A co-treated with the compound] results in increased expression of P3H2 mRNA (PMID 26496021)
- [bisphenol A co-treated with the compound] results in decreased expression of PADI1 mRNA (PMID 26496021)
- [bisphenol A co-treated with the compound] results in decreased expression of PADI2 mRNA (PMID 26496021)
- [estradiol 3-benzoate co-treated with [the compound co-treated with Estradiol]] results in increased expression of PADI2 mRNA (PMID 32741896)
- [bisphenol A co-treated with the compound] results in decreased expression of PAK6 mRNA (PMID 26496021)
- [estradiol 3-benzoate co-treated with [the compound co-treated with Estradiol]] results in decreased expression of PANK1 mRNA (PMID 32741896)
- [estradiol 3-benzoate co-treated with [the compound co-treated with Estradiol]] results in increased expression of PAQR4 mRNA (PMID 32741896)
- Resveratrol inhibits the reaction [the compound results in increased expression of PARP1 protein] (PMID 25714330)
- [estradiol 3-benzoate co-treated with [the compound co-treated with Estradiol]] results in increased expression of PARP12 mRNA (PMID 32741896)
- [estradiol 3-benzoate co-treated with [the compound co-treated with Estradiol]] results in increased expression of PARP14 mRNA (PMID 32741896)
- [estradiol 3-benzoate co-treated with [the compound co-treated with Estradiol]] results in increased expression of PARPBP mRNA (PMID 32741896)
- [estradiol 3-benzoate co-treated with [the compound co-treated with Estradiol]] results in increased expression of PARVG mRNA (PMID 32741896)
- the compound promotes the reaction [RNF4 protein results in increased expression of PBSN mRNA] (PMID 9710597)
- the compound inhibits the reaction [Dexamethasone results in decreased expression of PCBD1 mRNA] (PMID 20032058)
- the compound inhibits the reaction [Dexamethasone results in decreased expression of PCBP3 mRNA] (PMID 20032058)
- [estradiol 3-benzoate co-treated with [the compound co-treated with Estradiol]] results in increased expression of PCDH17 mRNA (PMID 32741896)
- [bisphenol A co-treated with the compound] results in increased expression of PCDH20 mRNA (PMID 26496021)
- [bisphenol A co-treated with the compound] results in decreased expression of PCDH7 mRNA (PMID 26496021)
- [bisphenol A co-treated with the compound] results in increased expression of PCDHB7 mRNA (PMID 26496021)
- 2-(2-amino-3-methoxyphenyl)-4H-1-benzopyran-4-one inhibits the reaction [the compound results in increased expression of PCNA mRNA] (PMID 21374593)
- chelerythrine inhibits the reaction [the compound results in increased expression of PCNA mRNA] (PMID 21374593)
- chrysin inhibits the reaction [the compound results in increased expression of PCNA protein] (PMID 29247772)
- dapoxetine inhibits the reaction [the compound results in increased expression of PCNA mRNA] (PMID 27687055)
- Finasteride inhibits the reaction [the compound results in increased expression of PCNA mRNA] (PMID 27687055)
- Finasteride inhibits the reaction [the compound results in increased expression of PCNA protein] (PMID 25714330, 27866977)
- [Methylnitrosourea co-treated with the compound] results in increased expression of PCNA protein (PMID 25164625)
- Pertussis Toxin inhibits the reaction [the compound results in increased expression of PCNA mRNA] (PMID 21374593)
- Qing Ye Dan inhibits the reaction [the compound results in increased expression of PCNA protein] (PMID 27866977)
- Quercetin inhibits the reaction [[Methylnitrosourea co-treated with the compound] results in increased expression of PCNA protein] (PMID 25164625)
- Resveratrol inhibits the reaction [the compound results in increased expression of PCNA protein] (PMID 25714330)
- Silymarin inhibits the reaction [the compound results in increased expression of PCNA protein] (PMID 23500659)
- swertiamarin inhibits the reaction [the compound results in increased expression of PCNA protein] (PMID 27866977)
- the compound inhibits the reaction [Dexamethasone results in decreased expression of PCP4 mRNA] (PMID 20032058)
- [the compound co-treated with Estradiol] results in increased expression of PCSK9 mRNA (PMID 32741896)
- [estradiol 3-benzoate co-treated with [the compound co-treated with Estradiol]] results in increased expression of PDCD1 mRNA (PMID 32741896)
- [bisphenol A co-treated with the compound] results in decreased expression of PDCD1LG2 mRNA (PMID 26496021)
- [bisphenol A co-treated with the compound] results in increased expression of PDE10A mRNA (PMID 26496021)
- [bisphenol A co-treated with the compound] results in decreased expression of PDE1C mRNA (PMID 26496021)
- [estradiol 3-benzoate co-treated with [the compound co-treated with Estradiol]] results in increased expression of PDE3A mRNA (PMID 32741896)
- [estradiol 3-benzoate co-treated with [the compound co-treated with Estradiol]] results in increased expression of PDE7A mRNA (PMID 32741896)
- [bisphenol A co-treated with the compound] results in increased expression of PDE8A mRNA (PMID 26496021)
- [estradiol 3-benzoate co-treated with [the compound co-treated with Estradiol]] results in increased expression of PDGFRA mRNA (PMID 32741896)
- [Methylnitrosourea co-treated with the compound] results in increased phosphorylation of PDPK1 protein (PMID 25164625)
- Quercetin inhibits the reaction [[Methylnitrosourea co-treated with the compound] results in increased phosphorylation of PDPK1 protein] (PMID 25164625)
- [bisphenol A co-treated with the compound] results in decreased expression of PEBP1-PS1 mRNA (PMID 26496021)
- the compound inhibits the reaction [Dexamethasone results in increased expression of PER1 mRNA] (PMID 20032058)
- [bisphenol A co-treated with the compound] results in decreased expression of PER2 mRNA (PMID 26496021)
- the compound inhibits the reaction [Dexamethasone results in decreased expression of PFKL mRNA] (PMID 20032058)
- the compound inhibits the reaction [Dexamethasone results in increased expression of PFN2 mRNA] (PMID 20032058)
- [estradiol 3-benzoate co-treated with [the compound co-treated with Estradiol]] results in increased expression of PGA5 mRNA (PMID 32741896)
- [estradiol 3-benzoate co-treated with [the compound co-treated with Estradiol]] results in increased expression of PGLYRP1 mRNA (PMID 32741896)
- [bisphenol A co-treated with the compound] results in decreased expression of PGM2L1 mRNA (PMID 26496021)
- [bisphenol A co-treated with the compound] results in increased expression of PGR15L mRNA (PMID 26496021)
- [bisphenol A co-treated with the compound] results in increased expression of PGRMC1 mRNA (PMID 26496021)
- [bisphenol A co-treated with the compound] results in increased expression of PHB2 mRNA (PMID 26496021)
- [estradiol 3-benzoate co-treated with [the compound co-treated with Estradiol]] results in increased expression of PHGR1 mRNA (PMID 32741896)
- the compound inhibits the reaction [Dexamethasone results in increased expression of PHLDA3 mRNA] (PMID 20032058)
- [estradiol 3-benzoate co-treated with [the compound co-treated with Estradiol]] results in decreased expression of PHOSPHO1 mRNA (PMID 32741896)
- [bisphenol A co-treated with the compound] results in increased expression of PI4K2B mRNA (PMID 26496021)
- [ethylene dimethanesulfonate co-treated with the compound] results in increased expression of PIAS2 mRNA (PMID 12799075)
- [estradiol 3-benzoate co-treated with [the compound co-treated with Estradiol]] results in decreased expression of PIGU mRNA (PMID 32741896)
- [estradiol 3-benzoate co-treated with [the compound co-treated with Estradiol]] results in increased expression of PIK3CD mRNA (PMID 32741896)
- the compound inhibits the reaction [Dexamethasone results in increased expression of PIK3R1 mRNA] (PMID 20032058)
- [estradiol 3-benzoate co-treated with [the compound co-treated with Estradiol]] results in increased expression of PILRB2 mRNA (PMID 32741896)
- [estradiol 3-benzoate co-treated with [the compound co-treated with Estradiol]] results in increased expression of PILRB2L1 mRNA (PMID 32741896)
- [estradiol 3-benzoate co-treated with [the compound co-treated with Estradiol]] results in increased expression of PILRB2L3 mRNA (PMID 32741896)
- [estradiol 3-benzoate co-treated with [the compound co-treated with Estradiol]] results in increased expression of PILRB-PS6 mRNA (PMID 32741896)
- the compound inhibits the reaction [Dexamethasone results in decreased expression of PIM1 mRNA] (PMID 20032058)
- the compound inhibits the reaction [Dexamethasone results in increased expression of PIM3 mRNA] (PMID 20032058)
- [estradiol 3-benzoate co-treated with [the compound co-treated with Estradiol]] results in increased expression of PINLYP mRNA (PMID 32741896)
- [estradiol 3-benzoate co-treated with [the compound co-treated with Estradiol]] results in increased expression of PIP4K2A mRNA (PMID 32741896)
- the compound inhibits the reaction [Dexamethasone results in decreased expression of PIP4K2A mRNA] (PMID 20032058)
- [estradiol 3-benzoate co-treated with [the compound co-treated with Estradiol]] results in increased expression of PIRA12 mRNA (PMID 32741896)
- [bisphenol A co-treated with the compound] results in increased expression of PIRA2 mRNA (PMID 26496021)
- [estradiol 3-benzoate co-treated with [the compound co-treated with Estradiol]] results in increased expression of PIRA2 mRNA (PMID 32741896)
- [estradiol 3-benzoate co-treated with [the compound co-treated with Estradiol]] results in increased expression of PIRB mRNA (PMID 32741896)
- the compound inhibits the reaction [Dexamethasone results in increased expression of PLA2G1B mRNA] (PMID 20032058)
- [estradiol 3-benzoate co-treated with [the compound co-treated with Estradiol]] results in increased expression of PLA2G2A mRNA (PMID 32741896)
- [estradiol 3-benzoate co-treated with [the compound co-treated with Estradiol]] results in increased expression of PLA2G2D mRNA (PMID 32741896)
- [estradiol 3-benzoate co-treated with [the compound co-treated with Estradiol]] results in increased expression of PLA2G5 mRNA (PMID 32741896)
- [estradiol 3-benzoate co-treated with [the compound co-treated with Estradiol]] results in increased expression of PLA2G7 mRNA (PMID 32741896)
- [bisphenol A co-treated with the compound] results in increased expression of PLAAT1 mRNA (PMID 26496021)
- [estradiol 3-benzoate co-treated with [the compound co-treated with Estradiol]] results in increased expression of PLAC8 mRNA (PMID 32741896)
- [estradiol 3-benzoate co-treated with [the compound co-treated with Estradiol]] results in increased expression of PLAT mRNA (PMID 32741896)
- [estradiol 3-benzoate co-treated with [the compound co-treated with Estradiol]] results in increased expression of PLAUR mRNA (PMID 32741896)

Compound: Testosterone (MeSH D013739)
